Heme A biosynthesis in Staphylococcus carnosus (strain TM300)

Class: Porphyrin-containing compound metabolism

Sub-pathway: heme A from heme O
Step 1 of 1: Heme A synthase, gene ctaA (Sca_0741), UniProt B9DPV8, EC 1.17.99.9
  Fe(II)-heme o + 2 A + H2O => Fe(II)-heme a + 2 AH2 [RHEA:63388]
  Cofactors: heme b
  Location: Cell membrane; Multi-pass membrane protein
  Function: Catalyzes the conversion of heme O to heme A by two successive hydroxylations of the methyl group at C8. The first hydroxylation forms heme I, the second hydroxylation results in an unstable dihydroxymethyl group, which spontaneously dehydrates, resulting in the formyl group of heme A.
  Evidence for the pathway: by sequence model
